Organism: Actinobacillus succinogenes 130Z
Source: RegPrecise 3
Regulator type: Transcription factor
Regulation mode: repressor
Size: 13 genes in 9 operons
Method: comparative genomics reconstruction; positions are relative to the first gene's start codon

Regulated operons:
Operon rpiA-serA
  Site: TAGCAATCGTTTGCCT at -39 (score 5.5)
  rpiA (Asuc_1870): Ribose 5-phosphate isomerase A (EC 5.3.1.6)
  serA (Asuc_1869): D-3-phosphoglycerate dehydrogenase (EC 1.1.1.95)
Operon folD
  Site: TAGCAAACGTTTTCGT at -43 (score 5.8)
  folD (Asuc_0763): Methylenetetrahydrofolate dehydrogenase (NADP+) (EC 1.5.1.5) / Methenyltetrahydrofolate cyclohydrolase (EC 3.5.4.9)
Operon cvpA-purF
  Site: ACGCAAACGGTTACTT at -54 (score 5.3)
  cvpA (Asuc_1709): Colicin V production protein
  purF (Asuc_1708): Amidophosphoribosyltransferase (EC 2.4.2.14)
Operon purL
  Site: ACGCAAACGTTTCCGT at -95 (score 5.9)
  purL (Asuc_0422): Phosphoribosylformylglycinamidine synthase, synthetase subunit (EC 6.3.5.3) / Phosphoribosylformylglycinamidine synthase, glutamine amidotransferase subunit (EC 6.3.5.3)
Operon purE-purK
  Site: TCGCAATCGTTTGCCC at -62 (score 5.2)
  purE (Asuc_1572): Phosphoribosylaminoimidazole carboxylase catalytic subunit (EC 4.1.1.21)
  purK (Asuc_1573): Phosphoribosylaminoimidazole carboxylase ATPase subunit (EC 4.1.1.21)
Operon Asuc_0729-purN
  Site: TCGCAAACGATTACGT at -74 (score 5.6)
  Asuc_0729: Phosphoribosylformylglycinamidine cyclo-ligase (EC 6.3.3.1)
  purN (Asuc_0730): Phosphoribosylglycinamide formyltransferase (EC 2.1.2.2)
Operon glyA
  Site: ACGCAAACGATTTACA at -47 (score 4.6)
  glyA (Asuc_1360): Serine hydroxymethyltransferase (EC 2.1.2.1)
Operon purH
  Site: ACGCAATCGTTTGCGG at -71 (score 5.6)
  purH (Asuc_1147): IMP cyclohydrolase (EC 3.5.4.10) / Phosphoribosylaminoimidazolecarboxamide formyltransferase (EC 2.1.2.3)
Operon purC
  Site: ATGCAATCGTTTGCCG at -67 (score 5.1)
  purC (Asuc_0983): Phosphoribosylaminoimidazole-succinocarboxamide synthase (EC 6.3.2.6)

Regulon: PurR regulon
Biological process: Purine metabolism
Effector: Hypoxanthine; Guanine
Regulator family: LacI
Regulator locus tag: Asuc_1193
Regulog: PurR - Pasteurellales
